Hltf (MGI:MGI:1196437)
GO-CAM causal activity model. Organism: Mus musculus.

Annotated activities:
- Hltf has ATP-dependent activity, acting on DNA [PMID 9427542]
- Hltf has ubiquitin protein ligase binding [PMID 25023518]